YOR142W-A (SGD:S000007351)
Organism: Saccharomyces cerevisiae S288C
Type: Gene Ontology causal activity model

Annotated activities:
- YOR142W-A has RNA binding [PMID 9582191]
- YOR142W-A acts in retrotransposition [PMID 9582191]
Other statements:
- YOR142W-A (located in retrotransposon nucleocapsid) [PMID 9582191]